Asfivirus DNA-directed RNA polymerase RPB1
KEGG ortholog K26372
Symbol: NP1450L
EC: 2.7.7.6

Functional classification:
KEGG Orthology (KO) > Brite Hierarchies > Viral protein families > Viral proteins
Enzymes > 2. Transferases > 2.7  Transferring phosphorus-containing groups > 2.7.7  Nucleotidyltransferases > 2.7.7.6  DNA-directed RNA polymerase
Viral proteins > dsDNA viruses > Asfivirus
RNA polymerases [br01611.html] > RNA polymerases in prokaryotes and eukaryotes

Cross-references:
GO: 0003899

References:
Yanez RJ et al. African swine fever virus encodes two genes which share significant homology with the two largest subunits of DNA-dependent RNA polymerases. Nucleic Acids Res 21:2423-7 (1993) PMID:8506138
